EC 3.2.1.52: beta-N-acetylhexosaminidase (BRENDA) (part 12 of 23)
Reaction: hydrolysis of terminal non-reducing N-acetyl-D-hexosamine residues in N-acetyl-beta-D-hexosaminides

KM (continued):
- 0.13 mM for 4-nitrophenyl 2-acetamido-2-deoxy-beta-D-glucopyranoside (pH 3.0, 20°C); Penicillium oxalicum [Ryslava 2011]
- 0.13 mM for 4-nitrophenyl N,N'-diacetylchitobioside; Geobacillus stearothermophilus [Sakai 1994]
- 0.137 mM for p-nitrophenyl-beta-2-acetamido-2-deoxy-D-glucopyranoside; Penaeus japonicus [Koga 1996]
- 0.14 mM for 4-methylumbelliferyl beta-N-acetylglucosaminide (wild type); Streptomyces sp. [Mark 1998]
- 0.141 mM for 4-nitrophenyl N-acetyl-beta-D-glucosaminide (pH 6.0, 37°C); Capsicum annuum [Ghosh 2011]
- 0.148 mM for chitobiose (wild-type, pH 7.0, 25°C); Ostrinia furnacalis [Liu 2011]
- 0.149 mM for 4-methylumbelliferyl N-acetyl-beta-D-glucosaminide (mutant W448F, pH 7.0, 25°C); Ostrinia furnacalis [Liu 2011]
- 0.15 mM for p-nitrophenyl-beta-2-acetamido-2-deoxy-D-galactopyranoside; Mizuhopecten yessoensis [Sakai 1993]
- 0.15 mM for p-nitrophenyl-beta-2-acetamido-2-deoxy-D-galactopyranoside (form A, pH 4.55); Bos taurus [Verpoorte 1972]
- 0.15 mM for p-nitrophenyl-beta-2-acetamido-2-deoxy-D-galactopyranoside (form I); Trigonella foenum-graecum [Bouquelet 1978, Bouquelet 1976]
- 0.15 mM for p-nitrophenyl-beta-2-acetamido-2-deoxy-D-glucopyranoside; Bacillus sp. (in: Bacteria) [Berkeley 1973]
- 0.159 mM for 4-nitrophenyl N-acetyl-beta-D-glucosamine (pH 6.0, 37°C, mutant D321N isozyme Hex1); Paenibacillus sp. TS12 [Sumida 2009]
- 0.16 mM for (N-acetyl-beta-D-glucosamine)4 (Ex 1); Bombyx mori [Koga 1987]
- 0.165 mM for 4-nitrophenyl N-acetyl-beta-D-galactosamine (pH 6.0, 37°C, mutant E322Q isozyme Hex1); Paenibacillus sp. TS12 [Sumida 2009]
- 0.17 mM for 4-nitrophenyl 2-(acetylamino)-2-deoxy-beta-D-galactopyranoside; Oryza sativa [Jin 2002]
- 0.17 mM for 4-nitrophenyl N,N',N''-triacetylchitotrioside; Geobacillus stearothermophilus [Sakai 1994]
- 0.17 mM for p-nitrophenyl-beta-2-acetamido-2-deoxy-D-galactopyranoside; Homo sapiens [Verpoorte 1974]
- 0.172 mM for 3-fluoro-4-nitrophenyl N-acetyl-beta-D-galactosaminide (wild type enzyme, at pH 7.4 and 37°C); Homo sapiens [Alteen 2016]
- 0.175 mM for 4-nitrophenyl N-acetyl-beta-D-galactosaminide (mutant enzyme E149Q, at pH 7.4 and 37°C); Homo sapiens [Alteen 2016]
- 0.18 mM for 4-nitrophenyl N-acetyl-beta-D-glucosaminide (pH 5.0, 37°C); Carica papaya [Chen 2011]
- 0.18 mM for 4-nitrophenyl N-acetyl-beta-D-glucosaminide (recombinant enzyme, at pH 5.0 and 25°C); Aspergillus versicolor [Bojarova 2019]
- 0.187 mM for N-acetyl-beta-D-glucosamine; Trichinella spiralis [Bruce 2006]
- 0.19 mM for p-nitrophenyl-beta-2-acetamido-2-deoxy-D-galactopyranoside; Tremella fuciformis, Helicella ericetorum [Sone 1978, Calvo 1978]
- 0.196 mM for 4-nitrophenyl N-acetyl-beta-D-galactosaminide (mutant enzyme H92A, at pH 7.4 and 37°C); Homo sapiens [Alteen 2016]
- 0.2 mM for p-nitrophenyl-beta-2-acetamido-2-deoxy-D-galactopyranoside; Tritrichomonas suis, Sus scrofa [Edwards 1975, Garcia-Alonso 1990]
- 0.2 mM for p-nitrophenyl-beta-2-acetamido-2-deoxy-D-galactopyranoside (colonic mucosa, form I); Rattus norvegicus [Mian 1979]
- 0.213 mM for 3-fluoro-4-nitrophenyl N-acetyl-beta-D-galactosaminide (mutant enzyme E149A, at pH 7.4 and 37°C); Homo sapiens [Alteen 2016]
- 0.215 mM for N-acetyl-beta-D-galactosamine; Trichinella spiralis [Bruce 2006]
- 0.22 mM for 4-nitrophenyl N-acetyl-beta-D-glucosaminide (wild type enzyme, at pH 5.0 and 25°C); Aspergillus versicolor [Bojarova 2019]
- 0.223 mM for 4-methylumbelliferyl N-acetyl-beta-D-glucosaminide (mutant W448A, pH 7.0, 25°C); Ostrinia furnacalis [Liu 2011]
- 0.23 mM for (N-acetyl-beta-D-glucosamine)3; Streptomyces sp. [Trimble 1982]
- 0.24 mM for p-nitrophenyl-beta-2-acetamido-2-deoxy-D-glucopyranoside; Trichoderma harzianum, Mizuhopecten yessoensis [Koga 1991, Sakai 1993]
- 0.25 mM for 4-methylumbelliferyl beta-N-acetylglucosaminide (D246N); Streptomyces sp. [Mark 1998]
- 0.25 mM for 4-nitrophenyl 2-acetamido-2-deoxy-beta-D-glucopyranoside; Tritrichomonas suis [Edwards 1975]
- 0.25 mM for 4-nitrophenyl beta-N-acetyl-D-galactosaminide; Mus musculus [Gutternigg 2009]
- 0.25 mM for p-nitrophenyl-beta-2-acetamido-2-deoxy-D-glucopyranoside; Streptomyces sp., Hordeum vulgare [Iwamoto 1987, Mitchell 1976]
- 0.26 mM for p-nitrophenyl-beta-2-acetamido-2-deoxy-D-glucopyranoside (colonic tumor, form B); Rattus norvegicus [Mian 1979]
- 0.27 mM for 2,4-dinitrophenyl-N-acetyl-beta-D-glucosaminide; Aspergillus niger [Jones 1980]
- 0.27 mM for p-nitrophenyl-beta-2-acetamido-2-deoxy-D-galactopyranoside; Triticum aestivum, Bos taurus [Barber 1989, Khar 1977]
- 0.27 mM for p-nitrophenyl-beta-2-acetamido-2-deoxy-D-galactopyranoside (beta-NAHA-IA); Pisum sativum [Harley 1987]
- 0.28 mM for 4-nitrophenyl N-acetyl-beta-D-glucosamine (pH 7.5, 70°C, recombinant enzyme); Thermotoga maritima MSB8 [Choi 2009]
- 0.28 mM for p-nitrophenyl-beta-2-acetamido-2-deoxy-D-galactopyranoside; Ovis aries [Woollen 1961]
- 0.28 mM for p-nitrophenyl-beta-2-acetamido-2-deoxy-D-glucopyranoside; Geobacillus stearothermophilus [Sakai 1994]
- 0.28 mM for p-nitrophenyl-beta-2-acetamido-2-deoxy-D-glucopyranoside (low molecular weight form EII); Mucor fragilis [Yamamoto 1986]
- 0.29 mM for 4-nitrophenyl tri-N-acetyl-beta-D-chitotriose (pH 7.5, 70°C, recombinant enzyme); Thermotoga maritima MSB8 [Choi 2009]
- 0.29 mM for 4-nitrophenyl-beta-N-acetyl-D-glucosaminide; Ostrinia furnacalis [Yang 2008]
- 0.29 mM for p-nitrophenyl-beta-2-acetamido-2-deoxy-D-glucopyranoside; Triticum aestivum [Barber 1989]
- 0.3 mM for 4-nitrophenyl tri-N-acetyl-beta-D-chitotriose (pH 7.5, 70°C, recombinant enzyme); Thermotoga neapolitana [Choi 2009]
- 0.3 mM for GlcNAcbeta(1-4)GlcNAc; Ostrinia furnacalis [Yang 2008]
- 0.3 mM for p-nitrophenyl-beta-2-acetamido-2-deoxy-D-glucopyranoside; Phycomyces blakesleeanus [Cohen 1986]
- 0.3-0.4 mM for 4-methylumbelliferyl beta-N-acetylgalactosaminide (liver and brain enzymes type S); Homo sapiens [Potier 1979]
- 0.31 mM for N,N-diacetylchitobiose; Bacillus sp. (in: Bacteria) [Berkeley 1973]
- 0.31 mM for p-nitrophenyl-beta-2-acetamido-2-deoxy-D-galactopyranoside; Canavalia ensiformis [Li 1970]
- 0.31 mM for p-nitrophenyl-beta-2-acetamido-2-deoxy-D-galactopyranoside (Ex 2); Bombyx mori [Koga 1987]
- 0.31 mM for p-nitrophenyl-beta-2-acetamido-2-deoxy-D-glucopyranoside; Tremella fuciformis [Sone 1978]
- 0.31 mM for p-nitrophenyl-beta-2-acetamido-2-deoxy-D-glucopyranoside (colonic mucosa, form B); Rattus norvegicus [Mian 1979]
- 0.31 mM for p-nitrophenyl-beta-2-acetamido-2-deoxy-D-glucopyranoside (passing through enzyme); Limulus polyphemus [Jain 1977]
- 0.32 mM for p-nitrophenyl-beta-2-acetamido-2-deoxy-D-glucopyranoside (form B, pH 5.5); Bos taurus [Verpoorte 1972]
- 0.322 mM for p-nitrophenyl-beta-2-acetamido-2-deoxy-D-galactopyranoside; Acremonium persicinum [Eriquez 1979]
- 0.33 mM for N,N-diacetylchitobiose; Phycomyces blakesleeanus [Cohen 1986]
- 0.33 mM for p-nitrophenyl-beta-2-acetamido-2-deoxy-D-galactopyranoside; Vibrio furnissii [Keyhani 1996]
- 0.33 mM for p-nitrophenyl-beta-2-acetamido-2-deoxy-D-galactopyranoside (colonic mucosa: form A); Rattus norvegicus [Mian 1979]
- 0.33 mM for p-nitrophenyl-beta-2-acetamido-2-deoxy-D-galactopyranoside (colonic tumor: form A); Rattus norvegicus [Mian 1979]
- 0.34 mM for p-nitrophenyl-beta-2-acetamido-2-deoxy-D-galactopyranoside (beta-NAHA-IB); Pisum sativum [Harley 1987]
- 0.34 mM for p-nitrophenyl-beta-2-acetamido-2-deoxy-D-glucopyranoside; Aspergillus niger [Jones 1980]
- 0.35 mM for N,N,N,N,N-pentaacetylchitopentaose; Bacillus sp. (in: Bacteria) [Berkeley 1973]
- 0.35 mM for p-nitrophenyl-beta-2-acetamido-2-deoxy-D-galactopyranoside (N-acetylgalactosaminidase); Rattus norvegicus, Bos taurus [Frohwein 1967]
- 0.35 mM for p-nitrophenyl-beta-2-acetamido-2-deoxy-D-glucopyranoside; Cupiennius salei [Mommsen 1980]
- 0.36 mM for 4-nitrophenyl N-acetyl-beta-D-glucosamine (pH 7.5, 70°C, recombinant enzyme); Thermotoga neapolitana [Choi 2009]
- 0.37 mM for 4-nitrophenyl di-N-acetyl-beta-D-chitobiose (pH 7.5, 70°C, recombinant enzyme); Thermotoga maritima MSB8 [Choi 2009]
- 0.37 mM for p-nitrophenyl-beta-2-acetamido-2-deoxy-D-glucopyranoside (form IV); Trigonella foenum-graecum [Bouquelet 1978, Bouquelet 1976]
- 0.38 mM for 4-nitrophenyl N-acetyl-beta-D-galactosaminide (isoform Am2446, at pH 6.5 and 37°C); Akkermansia muciniphila [Wang 2018]
- 0.38 mM for 4-nitrophenyl N-acetyl-beta-D-galactosaminide (pH 5.0, 37°C); Carica papaya [Chen 2011]
- 0.38 mM for N,N',N'',N'''-tetraacetylchitotetraose; Bacillus sp. (in: Bacteria) [Berkeley 1973]
- 0.38 mM for p-nitrophenyl-beta-2-acetamido-2-deoxy-D-glucopyranoside (form A, pH 5.5); Bos taurus [Verpoorte 1972]
- 0.39 mM for 4-methylumbelliferyl N-acetyl-beta-D-glucosamine (37°C, pH 5.8, wild-type enzyme); Aggregatibacter actinomycetemcomitans [Manuel 2007]
- 0.39 mM for N,N',N''-triacetylchitotriose; Bacillus sp. (in: Bacteria) [Berkeley 1973]
- 0.392 mM for 4-nitrophenyl N-acetyl-beta-D-galactosamine (pH 6.0, 37°C, mutant D321E isozyme Hex1); Paenibacillus sp. TS12 [Sumida 2009]
- 0.397 mM for p-nitrophenyl-beta-2-acetamido-2-deoxy-D-glucopyranoside; Bombyx mori [Koga 1986]
- 0.411 mM for 4-nitrophenyl N-acetyl-beta-D-galactosamine (pH 6.0, 37°C, wild-type isozyme Hex2); Paenibacillus sp. TS12 [Sumida 2009]
- 0.42 mM for 4-methylumbelliferyl beta-N-acetylgalactosaminide (N-acetylgalactosaminidase); Rattus norvegicus [Izumi 1983]
- 0.42 mM for p-nitrophenyl-beta-2-acetamido-2-deoxy-D-glucopyranoside (Ex 2); Bombyx mori [Koga 1987]
- 0.43 mM for 4-nitrophenyl beta-N-acetyl-D-galactosaminide; Ostrinia furnacalis [Yang 2008]
- 0.43 mM for p-nitrophenyl-beta-2-acetamido-2-deoxy-D-glucopyranoside; Helicella ericetorum, Escherichia coli [Calvo 1978, Yem 1976]
- 0.433 mM for p-nitrophenyl-beta-2-acetamido-2-deoxy-D-galactopyranoside; Bombyx mori [Koga 1986]
- 0.44 mM for 4-nitrophenyl di-N-acetyl-beta-D-chitobiose (pH 7.5, 70°C, recombinant enzyme); Thermotoga neapolitana [Choi 2009]
- 0.45 mM for 4-methylumbelliferyl beta-N-acetylgalactosaminide (N-acetylglucosaminidase); Rattus norvegicus [Izumi 1983]
- 0.45 mM for p-nitrophenyl-beta-2-acetamido-2-deoxy-D-glucopyranoside; Trametes cinnabarina [Ohtakara 1988, Ohtakara 1981]
- 0.45 mM for p-nitrophenyl-beta-2-acetamido-2-deoxy-D-glucopyranoside (adherent enzyme); Limulus polyphemus [Jain 1977]
- 0.46 mM for p-nitrophenyl-beta-2-acetamido-2-deoxy-D-galactopyranoside (low molecular weight form EII); Mucor fragilis [Yamamoto 1986]
- 0.47 mM for p-nitrophenyl-beta-2-acetamido-2-deoxy-D-galactopyranoside; Glycine max [Gers-Barlag 1988]
- 0.48 mM for p-nitrophenyl-beta-2-acetamido-2-deoxy-D-glucopyranoside; Glycine max, Penicillium oxalicum [Gers-Barlag 1988, Yamamoto 1985]
- 0.49 mM for p-nitrophenyl-beta-2-acetamido-2-deoxy-D-glucopyranoside; Prunus serotina [Poulton 1985]
- 0.49 mM for p-nitrophenyl-beta-2-acetamido-2-deoxy-D-glucopyranoside (Ex 1); Bombyx mori [Koga 1987]
- 0.49 mM for p-nitrophenyl-beta-2-acetamido-2-deoxy-D-glucopyranoside (beta-NAHA-IA); Pisum sativum [Harley 1987]
- 0.5 mM for 4-nitrophenyl N-acetyl-beta-D-glucosaminide (construct of StrH covering GH20-1, the linker and GH20-2, pH 7.5, 37°C); Streptococcus pneumoniae [Jiang 2011]
- 0.5 mM for 4-nitrophenyl N-acetyl-beta-D-glucosaminide (construct of StrH covering the linker and GH20-2, pH 7.5, 37°C); Streptococcus pneumoniae [Jiang 2011]
- 0.51 mM for 4-nitrophenyl beta-N-acetyl-D-glucosaminide; Spodoptera frugiperda [Tomiya 2006]
- 0.51 mM for p-nitrophenyl-2-acetamido-2-deoxy-beta-D-galactopyranoside; Lupinus luteus [Pocsi 1990a]
- 0.51 mM for p-nitrophenyl-beta-2-acetamido-2-deoxy-D-glucopyranoside (beta-NAHA-IB); Pisum sativum [Harley 1987]
- 0.52 mM for 4-nitrophenyl N-acetyl-beta-D-glucosaminide (isoform Am2301, at pH 5.0 and 37°C); Akkermansia muciniphila [Wang 2018]
- 0.52 mM for N,N-diacetylchitobiose; Sclerotinia fructigena [Reyes 1973]
- 0.52 mM for p-nitrophenyl-beta-2-acetamido-2-deoxy-D-glucopyranoside; Bos taurus [Khar 1977]
- 0.527 mM for phenyl-N-acetyl-beta-D-glucosaminide; Octopus vulgaris [Ceccarini 1983]
- 0.53 mM for 4-nitrophenyl 2-acetamido-2-deoxy-beta-D-glucopyranose; Palythoa caribaeorum [Souza 2008]
- 0.53 mM for p-nitrophenyl-beta-2-acetamido-2-deoxy-D-glucopyranoside (colonic mucosa, form I); Rattus norvegicus [Mian 1979]
- 0.533 mM for 4-nitrophenyl 2-deoxy-2-fluoroacetamido-beta-D-galactopyranoside (wild type enzyme, at pH 7.4 and 37°C); Homo sapiens [Alteen 2016]
- 0.54 mM for p-nitrophenyl-beta-2-acetamido-2-deoxy-D-galactopyranoside; Trametes cinnabarina [Ohtakara 1988, Ohtakara 1981]
- 0.54 mM for p-nitrophenyl-beta-2-acetamido-2-deoxy-D-galactopyranoside (N-acetylhexosaminidase); Rattus norvegicus, Bos taurus [Frohwein 1967]
- 0.55 mM for 4-methylumbelliferyl-2-acetamido-2-deoxy-beta-D-glucopyranoside (form P); Homo sapiens [Stirling 1972]
- 0.55 mM for p-nitrophenyl-beta-2-acetamido-2-deoxy-D-galactopyranoside (form II); Trigonella foenum-graecum [Bouquelet 1978, Bouquelet 1976]
- 0.555 mM for 4-methylumbelliferyl-2-acetamido-2-deoxy-beta-D-glucopyranoside (with 0.01% bovine or human serum albumin); Homo sapiens [Verpoorte 1974]
- 0.566 mM for 3-fluoro-4-nitrophenyl N-acetyl-beta-D-galactosaminide (mutant enzyme D148A, at pH 7.4 and 37°C); Homo sapiens [Alteen 2016]
- 0.57 mM for p-nitrophenyl-beta-2-acetamido-2-deoxy-D-galactopyranoside; Geobacillus stearothermophilus [Sakai 1994]
- 0.58 mM for 4-methylumbelliferyl-2-acetamido-2-deoxy-beta-D-glucopyranoside; Homo sapiens [Verpoorte 1974]
- 0.58 mM for p-nitrophenyl-beta-2-acetamido-2-deoxy-D-galactopyranoside; Lupinus luteus [Pocsi 1990b]
- 0.58 mM for p-nitrophenyl-beta-2-acetamido-2-deoxy-D-galactopyranoside (beta-NAHA-II); Pisum sativum [Harley 1987]
- 0.59 mM for 4-methylumbelliferyl N-acetyl-beta-D-glucosamine (37°C, pH 5.8, mutant enzyme Y187A); Aggregatibacter actinomycetemcomitans [Manuel 2007]
- 0.59 mM for p-nitrophenyl-beta-D-N-acetylglucosaminide; Rhinella arenarum [Martinez 2000]
- 0.59 mM for p-nitrophenyl-thio-beta-N-acetyl-D-glucosaminide; Geobacillus stearothermophilus [Sakai 1994]
- 0.6 mM for p-nitrophenyl-beta-2-acetamido-2-deoxy-D-glucopyranoside (caput, Hex A); Rattus norvegicus [Hall 1992]
- 0.607 mM for 4-nitrophenyl N-acetyl-beta-D-glucosaminide (wild type enzyme, at pH 7.4 and 37°C); Homo sapiens [Alteen 2016]
- 0.61 mM for p-nitrophenyl-beta-2-acetamido-2-deoxy-D-galactopyranoside (caput, Hex A); Rattus norvegicus [Hall 1992]
- 0.61 mM for p-nitrophenyl-beta-2-acetamido-2-deoxy-D-glucopyranoside (beta-NAHA-II); Pisum sativum [Harley 1987]
- 0.61 mM for p-nitrophenyl-beta-2-acetamido-2-deoxy-D-glucopyranoside (caput, Hex B); Rattus norvegicus [Hall 1992]
- 0.617 mM for p-nitrophenyl-beta-2-acetamido-2-deoxy-D-galactopyranoside; Octopus vulgaris [Ceccarini 1983]
- 0.62 mM for p-nitrophenyl-beta-2-acetamido-2-deoxy-D-glucopyranoside (form II); Trigonella foenum-graecum [Bouquelet 1978, Bouquelet 1976]
- 0.625 mM for p-nitrophenyl-beta-2-acetamido-2-deoxy-D-glucopyranoside; Acremonium persicinum [Eriquez 1979]
- 0.63 mM for 4-nitrophenyl N-acetyl-beta-D-galactosaminide; Prunus serotina [Poulton 1985]
- 0.63 mM for 4-nitrophenyl N-acetyl-beta-D-galactosaminide (caput, Hex B); Rattus norvegicus [Hall 1992]
- 0.64 mM for (N-acetyl-beta-D-glucosamine)2 (Ex 2); Bombyx mori [Koga 1987]
- 0.64 mM for 4-nitrophenyl 2-acetamido-2-deoxy-beta-D-glucopyranoside; Canavalia ensiformis [Li 1970]
- 0.64 mM for p-nitrophenyl-beta-2-acetamido-2-deoxy-D-galactopyranoside (Ex 1); Bombyx mori [Koga 1987]
- 0.648 mM for p-nitrophenyl-N-acetyl-beta-D-glucosaminide; Trichomonas vaginalis [Sanon 2001]
- 0.65 mM for 4-methylumbelliferyl-2-acetamido-2-deoxy-beta-D-glucopyranoside (form A); Homo sapiens [Stirling 1972]
- 0.65 mM for 4-nitrophenyl N-acetyl-beta-D-glucosaminide (mutant C469Y, pH 7.5, 37°C); Streptococcus pneumoniae [Jiang 2011]
- 0.65 mM for p-nitrophenyl-beta-2-acetamido-2-deoxy-D-glucopyranoside; Citrullus lanatus [Nakagawa 1988]
- 0.653 mM for p-nitrophenyl-N-acetyl-beta-D-glucosaminide; Trichomonas vaginalis [Sanon 2005]
- 0.66 mM for p-nitrophenyl-beta-2-acetamido-2-deoxy-D-galactopyranoside (caudal, Hex A); Rattus norvegicus [Hall 1992]
- 0.67 mM for (N-acetyl-beta-D-glucosamine)2 (Ex 1); Bombyx mori [Koga 1987]
- 0.68 mM for p-nitrophenyl-beta-2-acetamido-2-deoxy-D-galactopyranoside (caudal, Hex B); Rattus norvegicus [Hall 1992]
- 0.68 mM for p-nitrophenyl-beta-2-acetamido-2-deoxy-D-glucopyranoside (caudal, Hex A and Hex B); Rattus norvegicus [Hall 1992]
- 0.7 mM for 4-nitrophenyl N-acetyl-beta-D-glucosaminide (construct of StrH covering GH20-1, and the linker, pH 7.5, 37°C); Streptococcus pneumoniae [Jiang 2011]
- 0.7 mM for dansyl-Asn(GlcNAc)2Man; Streptomyces sp. [Trimble 1982]
- 0.7 mM for p-nitrophenyl N-acetyl-beta-D-glucosaminide; Aspergillus oryzae [Loft 2009]
- 0.7 mM for p-nitrophenyl-2-acetamido-2-deoxy-beta-D-glucopyranoside; Arabidopsis thaliana [Strasser 2007]
- 0.72 mM for p-nitrophenyl-beta-2-acetamido-2-deoxy-D-glucopyranoside (N-acetylglucosaminidase); Rattus norvegicus, Bos taurus [Frohwein 1967]
- 0.73 mM for p-nitrophenyl-beta-2-acetamido-2-deoxy-D-glucopyranoside (colonic tumor, form A); Rattus norvegicus [Mian 1979]
- 0.74 mM for 4-methylumbelliferyl-2-acetamido-2-deoxy-beta-D-glucopyranoside (hexosaminidase B); Homo sapiens [Dewji 1986]
- 0.76 mM for p-nitrophenyl-beta-2-acetamido-2-deoxy-D-glucopyranoside (beta-NAHA-IC); Pisum sativum [Harley 1987]
- 0.76 mM for p-nitrophenyl-beta-2-acetamido-2-deoxy-D-glucopyranoside (colonic mucosa, form A); Rattus norvegicus [Mian 1979]
- 0.77 mM for 4-methylumbelliferyl-2-acetamido-2-deoxy-beta-D-glucopyranoside; Cupiennius salei [Mommsen 1980]
- 0.78 mM for (N-acetyl-D-glucosamine)4; Vibrio furnissii [Keyhani 1996]
- 0.787 mM for (N-acetyl-beta-D-glucosamine)2; Bombyx mori [Koga 1986]
- 0.787 mM for 4-nitrophenyl N-acetyl-beta-D-glucosaminide (construct of StrH covering the linker and GH20-2, pH 7.5, 37°C); Streptococcus pneumoniae [Jiang 2011]
- 0.8 mM for 4-methylumbelliferyl-2-acetamido-2-deoxy-beta-D-glucopyranoside (hexosaminidase A); Homo sapiens [Dewji 1986]
- 0.8 mM for 4-nitrophenyl beta-D-glucopyranoside (pH 4.0, 60°C); Saccharolobus solfataricus [Ferrara 2014]
- 0.8 mM for p-nitrophenyl-beta-2-acetamido-2-deoxy-D-glucopyranoside (N-acetylhexosaminidase); Rattus norvegicus, Bos taurus [Frohwein 1967]
- 0.8-0.9 mM for 4-methylumbelliferyl-beta-N-acetylglucosaminide (liver and brain enzymes type S); Homo sapiens [Potier 1979]
- 0.83 mM for (N-acetyl-D-glucosamine)3; Vibrio furnissii [Keyhani 1996]
- 0.83 mM for p-nitrophenyl-beta-2-acetamido-2-deoxy-D-glucopyranoside; Lupinus luteus, Homo sapiens [Pocsi 1990b, Verpoorte 1974]
- 0.837 mM for 4-nitrophenyl N-acetyl-beta-D-glucosaminide (catalytic domain GH20-2, pH 7.5, 37°C); Streptococcus pneumoniae [Jiang 2011]
- 0.85 mM for 4-nitrophenyl N-acetyl-beta-D-glucosaminide (catalytic domain GH20-1, pH 7.5, 37°C); Streptococcus pneumoniae [Jiang 2011]
- 0.85 mM for p-nitrophenyl-beta-2-acetamido-2-deoxy-D-glucopyranoside (form B, pH 4.5); Bos taurus [Verpoorte 1972]
- 0.852 mM for 3-fluoro-4-nitrophenyl N-acetyl-beta-D-glucosaminide (wild type enzyme, at pH 7.4 and 37°C); Homo sapiens [Alteen 2016]
- 0.86 mM for p-nitrophenyl-beta-2-acetamido-2-deoxy-D-galactopyranoside; Aspergillus niger [Jones 1980]
- 0.87 mM for (N-acetyl-beta-D-glucosamine)3 (Ex 1); Bombyx mori [Koga 1987]
- 0.87 mM for p-nitrophenyl-beta-2-acetamido-2-deoxy-D-galactopyranoside; Halocynthia roretzi [Uda 1983]
- 0.87 mM for p-nitrophenyl-beta-2-acetamido-2-deoxy-D-glucopyranoside (form A, pH 4.55); Bos taurus [Verpoorte 1972]
- 0.88 mM for 4-methylcoumar-7-yl-beta-N-acetyl-D-glucosamine; Homo sapiens [Macauley 2005]
- 0.9 mM for 4-methylumbelliferyl beta-D-glucopyranoside (pH 4.0, 60°C); Saccharolobus solfataricus [Ferrara 2014]
- 0.9 mM for 4-Methylumbelliferyl beta-D-glucosaminide (PI); Sus scrofa [Devery 1984]
- 0.9 mM for 4-nitrophenyl N-acetyl-beta-D-glucosaminide (mutant E361A, pH 7.5, 37°C); Streptococcus pneumoniae [Jiang 2011]
- 0.9 mM for 4-nitrophenyl N-acetyl-beta-D-glucosaminide (mutant W443A/W876A, pH 7.5, 37°C); Streptococcus pneumoniae [Jiang 2011]
- 0.91 mM for 4-Methylumbelliferyl beta-D-glucosaminide (PII); Sus scrofa [Devery 1984]
- 0.93 mM for N,N-diacetylchitobiose; Cupiennius salei [Mommsen 1980]
- 0.94 mM for p-nitrophenyl-beta-2-acetamido-2-deoxy-D-glucopyranoside; Brassica oleracea, Lupinus luteus [Chang 1998, Pocsi 1990a]
- 0.95 mM for 4-nitrophenyl N-acetyl-beta-D-glucosaminide (mutant Y914F, pH 7.5, 37°C); Streptococcus pneumoniae [Jiang 2011]
- 0.975 mM for 4-nitrophenyl N-acetyl-beta-D-galactosamine (pH 6.0, 37°C, mutant D321N isozyme Hex1); Paenibacillus sp. TS12 [Sumida 2009]
- 0.98 mM for N-acetylglucosaminyl-beta-1,2-Man (construct of StrH covering GH20-1, the linker and GH20-2, pH 7.5, 37°C); Streptococcus pneumoniae [Jiang 2011]
- 1 mM for 4-methylumbelliferyl-2-acetamido-2-deoxy-beta-D-glucopyranoside (hexosaminidase I2); Homo sapiens [Dewji 1986]
- 1 mM for 4-nitrophenyl N-acetyl-beta-D-glucosaminide (mutant W876A, pH 7.5, 37°C); Streptococcus pneumoniae [Jiang 2011]
- 1 mM for p-nitrophenyl-beta-2-acetamido-2-deoxy-D-galactopyranoside; Penicillium oxalicum [Yamamoto 1985]
- 1 mM for phenyl-N-acetyl-beta-D-galactosaminide; Ovis aries [Woollen 1961]

References:
[Nakagawa 1988] Nakagawa, H.; Enomoto, N.; Asakawa, M.; Uda, Y. Purification and characterization of alpha-mannosidase and beta-N-acetylhexosaminidase from watermelon fruit (1988), Agric. Biol. Chem., 52, 2223-2230.
[Sone 1978] Sone, Y.; Misaki, A. Purification and characterization of beta-D-mannosidase and beta-N-acetyl-D-hexosaminidase of Tremella fuciformis (1978), J. Biochem., 83, 1135-1144.
[Izumi 1983] Izumi, T.; Suzuki, K. Neutral beta-N-acetylhexosaminidases of rat brain. Purification and enzymatic and immunological characterization (1983), J. Biol. Chem., 258, 6991-6999.
[Frohwein 1967] Frohwein, Y.Z.; Gatt, S. Isolation of beta-N-acetylhexosaminidase, beta-N-acetylglucosaminidase, and beta-N-acetylgalactosaminidase from calf brain (1967), Biochemistry, 6, 2775-2782.
[Ohtakara 1988] Ohtakara, A. Chitinase and beta-N-acetylhexosaminidase from Pycnoporus cinnabarinus (1988), Methods Enzymol., 161, 462-470.
[Mommsen 1980] Mommsen, T.P. Chitinase and beta-N-acetylglucosaminidase from the digestive fluid of the spider, Cupiennius salei (1980), Biochim. Biophys. Acta, 612, 361-372.
[Barber 1989] Barber, M.S.; Ride, J.P. Purification and properties of a wheat leaf N-acetyl-beta-D-hexosaminidase (1989), Plant Sci., 60, 163-172.
[Gers-Barlag 1988] Gers-Barlag, H.; Bartz, I.; Ruediger, H. beta-N-Acetylhexosaminidase from soybean (1988), Phytochemistry, 27, 3739-3741.
[Harley 1987] Harley, S.M.; Beevers, L. Isozymes of beta-N-acetylhexosaminidase from pea seeds (Pisum sativum L.) (1987), Plant Physiol., 85, 1118-1122.
[Yamamoto 1986] Yamamoto, K.; Tsuji, Y.; Matsushita, S.; Kumagai, H.; Tochikura, T. Purification and properties of beta-N-acetylhexosaminidase from Mucor fragilis grown in bovine blood (1986), Appl. Environ. Microbiol., 51, 1019-1023.
[Dewji 1986] Dewji, N.N.; De-Keyser, D.R.; Stirling, J.L. Purification and characterization of beta-N-acetylhexosaminidase I2 from human liver (1986), Biochem. J., 234, 157-162.
[Poulton 1985] Poulton, J.E.; Thomas, M.A.; Ottwell, K.K.; McCormick, S.J. Partial purification and characterization of a beta-N-acetylhexosaminidase from black cherry (Prunus serotina Ehrh.) seeds (1985), Plant Sci., 42, 107-114.
[Yamamoto 1985] Yamamoto, K.; Lee, K.M.; Kumagai, H.; Tochikura, T. Purification and characterization of beta-N-acetylhexosaminidase from Penicillium oxalicum (1985), Agric. Biol. Chem., 49, 611-619.
[Uda 1983] Uda, Y.; Itoh, T. Purification and characterization of beta-N-acetylhexosaminidase from the ascidian, Halocynthia roretzi (1983), J. Biochem., 93, 847-855.
[Ohtakara 1981] Ohtakara, A.; Yoshida, M.; Murakami, M.; Izumi, T. Purification and characterization of beta-N-acetylhexosaminidase from Pycnoporus cinnabarinus (1981), Agric. Biol. Chem., 45, 239-247.
[Potier 1979] Potier, M.; Teitelbaum, J.; Melancon, S.B.; Dallaire, L. Purification and some properties of liver and brain beta-N-acetyl-hexosaminidase S (1979), Biochim. Biophys. Acta, 566, 80-87.
[Eriquez 1979] Eriquez, L.A.; Pisano, M.A. Purification and characterization of an extracellular beta-N-acetylhexosaminidase from Paecilomyces persicinus (1979), J. Bacteriol., 137, 620-626.
[Mian 1979] Mian, N.; Herries, D.G.; Cowen, D.M.; Batte, E.A. The multiple forms and kinetic properties of the N-acetyl-beta-D-hexosaminidases from colonic tumours and mucosa of rats treated with 1,2-dimethylhydrazine (1979), Biochem. J., 177, 319-330.
[Calvo 1978] Calvo, P.; Reglero, A.; Cabezas, J.A. Purification and properties of beta-N-acetylhexosaminidase from the mollusc Helicella ericetorum Muller (1978), Biochem. J., 175, 743-750.
[Bouquelet 1978] Bouquelet, S.; Spik, G. Properties of four molecular forms of N-acetyl-beta-D-hexosaminidase isolated from germinating seeds of fenugreek (Trigonella foenum graecum) (1978), Eur. J. Biochem., 84, 551-559.
[Bouquelet 1976] Bouquelet, S.; Spik, G. Characterization and localization of four forms of N-acetyl-beta-D-hexosaminidase from fenugreek (Trigonella foenum graecum) germinated seeds (1976), FEBS Lett., 63, 95-101.
[Edwards 1975] Edwards, R.G.; Thomas, P.; Westwood, J.H. The purification and properties of a beta-N-acetylhexosaminidase from Trichomonas foetus (1975), Biochem. J., 151, 145-148.
[Li 1970] Li, S.C.; Li, Y.T. Studies on the glycosidases of jack bean meal, III. Crystallisation and properties of beta-N-acetylhexosaminidase (1970), J. Biol. Chem., 245, 5153-5160.
[Koga 1991] Koga, K.; Iwamoto, Y.; Sakamoto, H.; Hatano, K.; Sano, M.; Kato, I. Purification and characterization of beta-N-acetylhexosaminidase from Trichoderma harzianum (1991), Agric. Biol. Chem., 55, 2817-2823.
[Mark 1998] Mark, B.L.; Wasney, G.A.; Salo, T.J.S.; Khan, A.M.; Cao, Z.; Robbins, P.W.; James, M.N.G.; Triggs-Raine, B.L. Structural and functional characterization of Streptomyces plicatus beta-N-acetylhexosaminidase by comparative molecular modeling and site-directed mutagenesis (1998), J. Biol. Chem., 273, 19618-19624.
[Keyhani 1996] Keyhani, N.O.; Roseman, S. The chitin catabolic cascade in the marine bacterium Vibrio furnissii: Molecular cloning, isolation, and characterization of a periplasmic beta-N-acetylhexosaminidase (1996), J. Biol. Chem., 271, 33425-33432.
[Garcia-Alonso 1990] Garcia-Alonso, J.; Reglero, A.; Cabezas, J.A. Purification and properties of beta-N-acetylhexosaminidase A from pig brain (1990), Int. J. Biochem., 22, 645-651.
[Chang 1998] Chang, C.T.; Young, F.P.; Chang, M.H.; Sung, H.Y. Purification and properties of beta-N-acetylhexosaminidase from cabbage (1998), Biochem. Mol. Biol. Int., 45, 371-380.
[Hall 1992] Hall, J.C.; Kochins, J.G.; Perez, F.M. Purification and characterization of N-acetyl-beta-D-hexosaminidase in different anatomical regions of the adult rat epididymis (1992), Biochem. Int., 28, 613-620.
[Sakai 1993] Sakai, T.; Nakanishi, Y.; Kato, I. Purification and characterization of beta-N-acetyl-D-hexosaminidase from the mid-gut gland of scallop (Patinopecten yessoensis) (1993), Biosci. Biotechnol. Biochem., 57, 965-968.
[Sakai 1994] Sakai, K.; Narihara, M.; Kasama, Y.; Wakayama, M.; Moriguchi, M. Purification and characterization of thermostable beta-N-acetylhexosaminidase of Bacillus stearothermophilus CH-4 isolated from chitin-containing compost (1994), Appl. Environ. Microbiol., 60, 2911-2915.
[Koga 1996] Koga, D.; Hoshika, H.; Matsushita, M.; Tanaka, A.; Ide, A.; Kono, M. Purification and characterization of beta-N-acetylhexosaminidase from the liver of a prawn, Penaeus japonicus (1996), Biosci. Biotechnol. Biochem., 60, 194-199.
[Pocsi 1990a] Pocsi, I.; Kiss, L.; Nanasi, P. Studies on the N-acetyl-beta-D-hexosaminidase B from germinating Lupinus luteus L. seeds: I. Purification and characterization (1990), Biochim. Biophys. Acta, 1039, 110-118.
[Pocsi 1990b] Pocsi, I.; Kiss, L.; Zsoldos-Madi, V.; Pinter, I. Studies on the N-acetyl-beta-D-hexosaminidase B from germinating Lupinus luteus L. seeds: II. Mechanism and inhibition with some 2-acetamido-2-deoxyaldono(1-4)lactones (1990), Biochim. Biophys. Acta, 1039, 119-122.
[Iwamoto 1987] Iwamoto, T.; Okiura, T.; Sasaki, T.; Inaoka, M. Kinds of glycosidase and properties of beta-N-acetylglucosaminidase bound to mycelia of Streptomyces sp. (1987), J. Ferment. Technol., 65, 593-596.
[Koga 1987] Koga, D.; Shimazaki, C.; Yamamoto, K.; Inoue, K.; Kimura, S.; Ide, A. beta-N-Acetyl-D-glucosaminidases from integument of the silkworm, Bombyx mori: Comparative biochemistry with the pupal alimentary canal enzyme (1987), Agric. Biol. Chem., 51, 1679-1681.
[Koga 1986] Koga, D.; Nakashima, M.; Matsukara, T.; Kimura, S.; Ide, A. Purification and properties of beta-N-acetyl-D-glucosaminidase from alimentary canal of the silkworm, Bombyx mori (1986), Agric. Biol. Chem., 50, 2357-2368.
[Cohen 1986] Cohen, R.J. beta-N-Acetylglucosaminidase from Phycomyces blakesleeanus (1986), Plant Sci., 43, 93-101.
[Devery 1984] Devery, R.; Collins, P.; Johnson, A.; Watson, G. Purification of pig gastric-mucosal N-acetyl-beta-D-glucosaminidase (1984), Biochem. Soc. Trans., 12, 460.
[Ceccarini 1983] Ceccarini, C.; D'Aniello, A.; Cacace, M.G.; Atkinson, P.H. Purification and characterization of a beta-N-acetylglucosaminidase from Octopus vulgaris. Determination of specificity by using 360-MHz 1H-NMR spectroscopy (1983), Eur. J. Biochem., 132, 469-476.
[Jones 1980] Jones, C.S.; Kosman, D.J. Purification, properties, kinetics, and mechanism of beta-N-acetylglucosaminidase from Aspergillus niger (1980), J. Biol. Chem., 255, 11861-11869.
[Khar 1977] Khar, A.; Anand, S.R. Studies on the glycosidases of semen. Purification and properties of beta-N-acetylglucosaminidase from bull sperm (1977), Biochim. Biophys. Acta, 483, 141-151.
[Jain 1977] Jain, R.S.; Binder, R.L.; Walz, C.; Buck, C.A.; Warren, L. Purification of beta-N-acetyl-D-glucosaminidase of the horseshoe crab by affinity chromatography (1977), J. Chromatogr., 136, 141-146.
[Yem 1976] Yem, D.W.; Wu, H.C. Purification and properties of beta-N-acetylglucosaminidase from Escherichia coli (1976), J. Bacteriol., 125, 324-331.
[Verpoorte 1974] Verpoorte, J.A. Isolation and characterization of the major beta-N-acetyl-D-glucosaminidase from human plasma (1974), Biochemistry, 13, 793-799.
[Berkeley 1973] Berkeley, R.C.W.; Brewer, S.J.; Ortiz, J.M.; Gillespie, J.B. An exo-beta-N-acetylglucosaminidase from Bacillus subtilis B. Characterization (1973), Biochim. Biophys. Acta, 309, 157-168.
[Reyes 1973] Reyes, F.; Byrde, R.J. Partial purification and properties of a beta-N-acetylglucosaminidase from the fungus Sclerotina fructigena (1973), Biochem. J., 131, 381-388.
[Verpoorte 1972] Verpoorte, J.A. Purification of two beta-N-acetyl-D-glucosaminidases from beef spleen (1972), J. Biol. Chem., 247, 4787-4793.
[Stirling 1972] Stirling, J.L. Separation and characterization of N-acetyl-beta-glucosaminidases A and P from maternal serum (1972), Biochim. Biophys. Acta, 271, 154-162.
[Mitchell 1976] Mitchell, E.D.; Houston, C.W.; Latimer, S.B. Purification and properties of a beta-N-acteylaminoglucohydrolase from malted barley (1976), Phytochemistry, 15, 1869-1871.
[Trimble 1982] Trimble, R.B.; Tarentino, A.L.; Evans Aumick, G.; Maley, F. endo-beta-N-Acetylglucosaminidase L from Streptomyces plicatus (1982), Methods Enzymol., 83, 603-610.
[Woollen 1961] Woollen, J.W.; Heymorth, R.; Walker, P.G. Studies on glucosaminidases. 3. Testicular N-acetyl-beta-D-glucosaminidase and N-acetyl-beta-D-galactosaminidase (1961), Biochem. J., 78, 111-116.
[Sanon 2001] Sanon, A.; Lawrence, F.; Bories, C.; Loiseau, P.M. Purification of N-acetyl-beta-D-hexosaminidase from Trichomonas vaginalis (2001), Exp. Parasitol., 97, 169-172.
[Jin 2002] Jin, Y.L.; Jo, Y.Y.; Kim, K.Y.; Shim, J.H.; Kim, Y.W.; Park, R.D. Purification and characterization of beta-N-acetylhexosaminidase from rice seeds (2002), J. Biochem. Mol. Biol., 35, 313-319.
[Martinez 2000] Martinez, M.L.; Martelotto, L.; Cabada, M.O. Purification and biological characterization of N-acetyl-beta-D-glucosaminidase from Bufo arenarum spermatozoa (2000), Mol. Reprod. Dev., 57, 194-203.
[Sanon 2005] Sanon, A.; Tournaire-Arellano, C.; El Hage, S.Y.; Bories, C.; Caujolle, R.; Loiseau, P.M. N-acetyl-beta-D-hexosaminidase from Trichomonas vaginalis: substrate specificity and activity of inhibitors (2005), Biomed. Pharmacother., 59, 245-248.
[Tomiya 2006] Tomiya, N.; Narang, S.; Park, J.; Abdul-Rahman, B.; Choi, O.; Singh, S.; Hiratake, J.; Sakata, S.; Betenbaugh, M.J.; Palter, K.B.; Lee, Y.C. Purification, characterization, and cloning of a spodoptera frugiperda SF9 beta-N-acetylhexosaminidase that hydrolyzes terminal N-acetylglucosamine on N-glycan core (2006), J. Biol. Chem., 281, 19545-19560.
[Bruce 2006] Bruce, A.F.; Gounaris, K. Characterisation of a secreted N-acetyl-beta-hexosaminidase from Trichinella spiralis (2006), Mol. Biochem. Parasitol., 145, 84-93.
[Manuel 2007] Manuel, S.G.; Ragunath, C.; Sait, H.B.; Izano, E.A.; Kaplan, J.B.; Ramasubbu, N. Role of active-site residues of dispersin B, a biofilm-releasing beta-hexosaminidase from a periodontal pathogen, in substrate hydrolysis (2007), FEBS J., 274, 5987-5999.
[Strasser 2007] Strasser, R.; Bondili, J.S.; Schoberer, J.; Svoboda, B.; Liebminger, E.; Gloessl, J.; Altmann, F.; Steinkellner, H.; Mach, L. Enzymatic properties and subcellular localization of Arabidopsis beta-N-acetylhexosaminidases (2007), Plant Physiol., 145, 5-16.
[Souza 2008] Souza, D.S.; Grossi-de-Sa, M.F.; Silva, L.P.; Franco, O.L.; Gomes-Junior, J.E.; Oliveira, G.R.; Rocha, T.L.; Magalhaes, C.P.; Marra, B.M.; Grossi-de-Sa, M.; Romano, E.; de Sa, C.M.; Kombrink, E.; Jimenez, A.V.; Abreu, L.R. Identification of a novel beta-N-acetylhexosaminidase (Pcb-NAHA1) from marine Zoanthid Palythoa caribaeorum (Cnidaria, Anthozoa, Zoanthidea) (2008), Protein Expr. Purif., 58, 61-69.
[Gutternigg 2009] Gutternigg, M.; Rendic, D.; Voglauer, R.; Iskratsch, T.; Wilson, I.B. Mammalian cells contain a second nucleocytoplasmic hexosaminidase (2009), Biochem. J., 419, 83-90.
[Loft 2009] Loft, K.J.; Bojarova, P.; Slamova, K.; Kren, V.; Williams, S.J. Synthesis of sulfated glucosaminides for profiling substrate specificities of sulfatases and fungal beta-N-acetylhexosaminidases (2009), ChemBioChem, 10, 565-576.
[Yang 2008] Yang, Q.; Liu, T.; Liu, F.; Qu, M.; Qian, X. A novel beta-N-acetyl-D-hexosaminidase from the insect Ostrinia furnacalis (Guenee) (2008), FEBS J., 275, 5690-5702.
[Macauley 2005] Macauley, M.S.; Whitworth, G.E.; Debowski, A.W.; Chin, D.; Vocadlo, D.J. O-GlcNAcase uses substrate-assisted catalysis: kinetic analysis and development of highly selective mechanism-inspired inhibitors (2005), J. Biol. Chem., 280, 25313-25322.
[Choi 2009] Choi, K.H.; Seo, J.Y.; Park, K.M.; Park, C.S.; Cha, J. Characterization of glycosyl hydrolase family 3 beta-N-acetylglucosaminidases from Thermotoga maritima and Thermotoga neapolitana (2009), J. Biosci. Bioeng., 108, 455-459.
[Sumida 2009] Sumida, T.; Ishii, R.; Yanagisawa, T.; Yokoyama, S.; Ito, M. Molecular cloning and crystal structural analysis of a novel beta-N-acetylhexosaminidase from Paenibacillus sp. TS12 capable of degrading glycosphingolipids (2009), J. Mol. Biol., 392, 87-99.
[Ryslava 2011] Ryslava, H.; Kalendova, A.; Doubnerova, V.; Skocdopol, P.; Kumar, V.; Kukacka, Z.; Pompach, P.; Vanek, O.; Slamova, K.; Bojarova, P.; Kulik, N.; Ettrich, R.; Kren, V.; Bezouska, K. Enzymatic characterization and molecular modeling of an evolutionarily interesting fungal beta-N-acetylhexosaminidase (2011), FEBS J., 278, 2469-2484.
[Chen 2011] Chen, L.; Chung, Y.; Chang, Y.; Chang, C. Characterisation of a ?-N-acetylhexosaminidase from a commercial papaya latex preparation (2011), Food Chem., 124, 1404-1410.
[Liu 2011] Liu, T.; Zhang, H.; Liu, F.; Wu, Q.; Shen, X.; Yang, Q. Structural determinants of an insect beta-N-Acetyl-D-hexosaminidase specialized as a chitinolytic enzyme (2011), J. Biol. Chem., 286, 4049-4058.
[Jiang 2011] Jiang, Y.L.; Yu, W.L.; Zhang, J.W.; Frolet, C.; Di Guilmi, A.M.; Zhou, C.Z.; Vernet, T.; Chen, Y. Structural basis for the substrate specificity of a novel {beta}-N-acetyl-hexosaminidase StrH from Streptococcus pneumoniae R6 (2011), J. Biol. Chem., 286, 43004-43012.
[Ghosh 2011] Ghosh, S.; Meli, V.S.; Kumar, A.; Thakur, A.; Chakraborty, N.; Chakraborty, S.; Datta, A. The N-glycan processing enzymes alpha-mannosidase and beta-D-N-acetylhexosaminidase are involved in ripening-associated softening in the non-climacteric fruits of capsicum (2011), J. Exp. Bot., 62, 571-582.
[Ferrara 2014] Ferrara, M.C.; Cobucci-Ponzano, B.; Carpentieri, A.; Henrissat, B.; Rossi, M.; Amoresano, A.; Moracci, M. The identification and molecular characterization of the first archaeal bifunctional exo-beta-glucosidase/N-acetyl-beta-glucosaminidase demonstrate that family GH116 is made of three functionally distinct subfamilies (2014), Biochim. Biophys. Acta, 1840, 367-377.
[Bojarova 2019] Bojarova, P.; Kulik, N.; Slamova, K.; Hubalek, M.; Kotik, M.; Cvacka, J.; Pelantova, H.; Kren, V. Selective beta-N-acetylhexosaminidase from Aspergillus versicolor-a tool for producing bioactive carbohydrates (2019), Appl. Microbiol. Biotechnol., 103, 1737-1753 .
[Alteen 2016] Alteen, M.G.; Oehler, V.; Nemcovicova, I.; Wilson, I.B.; Vocadlo, D.J.; Gloster, T.M. Mechanism of human nucleocytoplasmic hexosaminidase D (2016), Biochemistry, 55, 2735-2747 .
[Wang 2018] Wang, M.; Zhang, X.Y.; Guo, R.R.; Cai, Z.P.; Hu, X.C.; Chen, H.; Wei, S.; Voglmeir, J.; Liu, L. Cloning, purification and biochemical characterization of two beta-N-acetylhexosaminidases from the mucin-degrading gut bacterium Akkermansia muciniphila (2018), Carbohydr. Res., 457, 1-7 .